# GPR150
Organism: Homo sapiens
Identifier: Q8NGU9
Protein name: Probable G protein-coupled receptor 150

Regulation collected from pathway and interaction resources:
- FOXP3 (Forkhead box protein P3) regulates transcription of GPR150 [HTRIdb; PMID 20554955]

Intercellular roles and location: cell surface, extracellular, plasma membrane, plasma membrane transmembrane, receptor, transmembrane